Organism: Methanosarcina mazei (strain ATCC BAA-159 / DSM 3647 / Goe1 / Go1 / JCM 11833 / OCM 88) (Methanosarcina frisia)

Sub-pathway: D-glyceraldehyde 3-phosphate from glycerone phosphate
Step 1 of 1: Triosephosphate isomerase, gene tpiA (MM_1278), UniProt Q8PXE2, EC 5.3.1.1
  D-glyceraldehyde 3-phosphate = dihydroxyacetone phosphate [RHEA:18585]
  Location: Cytoplasm
  Evidence for the pathway: by sequence model

Sub-pathway: pyruvate from D-glyceraldehyde 3-phosphate
Step 1 of 5: Glyceraldehyde-3-phosphate dehydrogenase, gene gap (MM_2782), UniProt Q8PTD3, EC 1.2.1.59
  D-glyceraldehyde 3-phosphate + phosphate + NADP(+) = (2R)-3-phospho-glyceroyl phosphate + NADPH + H(+) [RHEA:10296]
  D-glyceraldehyde 3-phosphate + phosphate + NAD(+) = (2R)-3-phospho-glyceroyl phosphate + NADH + H(+) [RHEA:10300]
  Location: Cytoplasm
  Evidence for the pathway: by sequence model
Step 2 of 5: Phosphoglycerate kinase, gene pgk (MM_0485), UniProt Q8PZK7, EC 2.7.2.3
  (2R)-3-phosphoglycerate + ATP = (2R)-3-phospho-glyceroyl phosphate + ADP [RHEA:14801]
  Location: Cytoplasm
  Evidence for the pathway: by sequence model
Step 3 of 5: 2,3-bisphosphoglycerate-independent phosphoglycerate mutase, gene apgM (MM_1418), UniProt Q8PX04, EC 5.4.2.12
  (2R)-2-phosphoglycerate = (2R)-3-phosphoglycerate [RHEA:15901]
Step 3 of 5: 2,3-bisphosphoglycerate-dependent phosphoglycerate mutase, gene gpmA (MM_2993), UniProt Q8PST3, EC 5.4.2.11
  (2R)-2-phosphoglycerate = (2R)-3-phosphoglycerate [RHEA:15901]
  Function: Catalyzes the interconversion of 2-phosphoglycerate and 3-phosphoglycerate.
  Evidence for the pathway: by sequence model
Step 3 of 5: 2,3-bisphosphoglycerate-independent phosphoglycerate mutase, gene gpmI (MM_0904), UniProt Q8PYF8, EC 5.4.2.12
  (2R)-2-phosphoglycerate = (2R)-3-phosphoglycerate [RHEA:15901]
  Cofactors: Mn(2+)
  Function: Catalyzes the interconversion of 2-phosphoglycerate and 3-phosphoglycerate.
  Evidence for the pathway: by sequence model
Step 4 of 5: Enolase, gene eno (MM_2836), UniProt Q8PT81, EC 4.2.1.11
  (2R)-2-phosphoglycerate = phosphoenolpyruvate + H2O [RHEA:10164]
  Cofactors: Mg(2+)
  Location: Cytoplasm. Secreted. Cell surface
  Evidence for the pathway: by sequence model

Pathway: glycolysis (carbohydrate degradation) in Methanosarcina mazei (strain ATCC BAA-159 / DSM 3647 / Goe1 / Go1 / JCM 11833 / OCM 88) (Methanosarcina frisia).
